Organism: Homo sapiens

Components:
1. MAX (Protein max, UniProt P61244)
2. MXD3 (Max dimerization protein 3, UniProt Q9BW11)

Evidence: biological system reconstruction evidence based on paralogy evidence used in manual assertion (ECO:0005546)
References: PMID 24384812, PMID 35203395

Complex: MXD3-MAX transcriptional repressor complex
Complex Portal accession: CPX-2517
Also called: MAD3-MAX transcriptional repressor complex

Transcriptional repressor which recognizes an E box hexanucleotide DNA consensus sequence 5'-CACGTG-3' located within gene promoters. Antagonises transcriptional activation by MYC family members by competing for available MAX to form heterodimers, competiing with other heterodimers for E-box-binding sites, and also potentially directly repressing bound genes. MXD family members contain a short conserved amino acid sequence, which directly interacts with the SIN3A (CPX-3321.CPX-3323) or SIN3B (CPX-3322) histone deacetylase co-repressor complexes which mediate gene silencing.

Properties: The C-terminal basic-helix-loop-helix-leucine zipper domain (bHLHZ region) is important for DNA binding with each component of the complex interacting with half of the recognition site. The C-termini of the leucine zipper regions are responsible for heterodimerization.

Gene Ontology: negative regulation of transcription by RNA polymerase II (GO:0000122); RNA polymerase II cis-regulatory region sequence-specific DNA binding (GO:0000978); DNA-binding transcription repressor activity, RNA polymerase II-specific (GO:0001227); nucleus (GO:0005634); Mad-Max complex (GO:0070443)